MNXR155903: DM ca3s(c)

Reaction: Cholic acid 3-sulfate [side 1] = Cholic acid 3-sulfate [side 2]
Mass and charge balanced. Transport between compartments.
Compounds:
- Cholic acid 3-sulfate (MNXM1092639; biggM:ca3s)

The same reaction in each source database:
- BiGG DM_ca3s_c (DM ca3s(c)): Cholic acid 3-sulfate [model boundary] = Cholic acid 3-sulfate [cytosol]
- BiGG EX_ca3s_e (EX ca3s(e)): Cholic acid 3-sulfate [model boundary] = Cholic acid 3-sulfate [extracellular]
